# tRNA (guanine-N(1)-)-methyltransferase (gene TRMT5, UniProt Q3MHN8, BMDBP00404)

Organism: Bos taurus
Type: enzyme
EC: 2.1.1.228
General function: Involved in tRNA (guanine-N1-)-methyltransferase activity
Specific function: Specifically methylates guanosine-37 in various tRNAs. Not dependent on the nature of the nucleoside 5' of the target nucleoside

## Associated metabolites
S-Adenosylmethionine